microRNA: hsa-miR-1243
Species: Homo sapiens
Database: miRTarBase
Content: experimentally tested microRNA to target interactions; genes are those of the organism named

Weak evidence from HITS-CLIP, PMID 19536157 (1):
CLDN1

Weak evidence from HITS-CLIP, PMID 23824327 (6):
- FAM174B (family with sequence similarity 174 member B)
- GPRIN3 (GPRIN family member 3)
- KSR2 (kinase suppressor of ras 2)
- MSANTD2 (Myb/SANT DNA binding domain containing 2)
- RGS5 (regulator of G protein signaling 5)
- SAMD5 (sterile alpha motif domain containing 5)

Weak evidence from PAR-CLIP, PMID 20371350 (2):
- SESN3 (sestrin 3)
- HMGN4 (high mobility group nucleosomal binding domain 4)

Weak evidence from PAR-CLIP, PMID 21572407 (2):
ARGLU1 FRS2

Weak evidence from PAR-CLIP, PMID 22012620 (7):
- ARL8B (ARF like GTPase 8B)
- DCAF12L2 (DDB1 and CUL4 associated factor 12 like 2)
- GNL3L (G protein nucleolar 3 like)
- KLRD1 (killer cell lectin like receptor D1)
- NLGN4X (neuroligin 4 X-linked)
- STC2 (stanniocalcin 2)
- TRIM71 (tripartite motif containing 71)

Weak evidence from PAR-CLIP, PMID 22100165 (4):
CDKL2, MRPL36, KLHL28, NDRG1

Weak evidence from PAR-CLIP, PMID 23446348 (8):
- AMD1 (adenosylmethionine decarboxylase 1)
- BTLA (B and T lymphocyte associated)
- EIF1AX (eukaryotic translation initiation factor 1A X-linked)
- FRK (fyn related Src family tyrosine kinase)
- INTU (inturned planar cell polarity protein)
- KRTAP5-6 (keratin associated protein 5-6)
- RAP1B (RAP1B, member of RAS oncogene family)
- SFT2D2 (SFT2 domain containing 2)

Weak evidence from PAR-CLIP, PMID 23592263 (4):
- FKBP5 (FKBP prolyl isomerase 5)
- MRPL9 (mitochondrial ribosomal protein L9)
- POTED (POTE ankyrin domain family member D)
- ZNF609 (zinc finger protein 609)

Weak evidence from PAR-CLIP, PMID 24398324 (3):
PTMA, MTRNR2L8, HAT1

Weak evidence from PAR-CLIP, PMID 26701625 (1):
CCND1

Weak evidence from PAR-CLIP, PMID 27292025 (2):
- MRPS21 (mitochondrial ribosomal protein S21)
- SECISBP2L (SECIS binding protein 2 like)
